Organism: Homo sapiens
Location: Cell membrane; Multi-pass membrane protein
General function: Involved in G-protein coupled receptor protein signaling pathway
Specific function: Receptor for angiotensin II. Mediates its action by association with G proteins that activate a phosphatidylinositol- calcium second messenger system
Domains: 7tm_1 (PF00001)

## Pathways
Acebutolol Action Pathway (SMP00296); Alprenolol Action Pathway (SMP00297); Amiodarone Action Pathway (SMP00665); Amlodipine Action Pathway (SMP00376); Angiotensin Metabolism (SMP00587); Arbutamine Action Pathway (SMP00664); Atenolol Action Pathway (SMP00298); Benazepril Action Pathway (SMP00145); Betaxolol Action Pathway (SMP00299); Bevantolol Action Pathway (SMP00668); Bisoprolol Action Pathway (SMP00300); Bopindolol Action Pathway (SMP00657); Bupranolol Action Pathway (SMP00670); Candesartan Action Pathway (SMP00158); Captopril Action Pathway (SMP00146); Carteolol Action Pathway (SMP00658); Carvedilol Action Pathway (SMP00367); Cilazapril Action Pathway (SMP00147); Diltiazem Action Pathway (SMP00359); Disopyramide Action Pathway (SMP00325); Dobutamine Action Pathway (SMP00662); Enalapril Action Pathway (SMP00148); Epinephrine Action Pathway (SMP00661); Eprosartan Action Pathway (SMP00159); Esmolol Action Pathway (SMP00301); Felodipine Action Pathway (SMP00377); Flecainide Action Pathway (SMP00331); Forasartan Action Pathway (SMP00160); Fosinopril Action Pathway (SMP00149); Fosphenytoin (Antiarrhythmic) Action Pathway (SMP00326); Ibutilide Action Pathway (SMP00332); Irbesartan Action Pathway (SMP00161); Isoprenaline Action Pathway (SMP00663); Isradipine Action Pathway (SMP00378); Labetalol Action Pathway (SMP00368); Levobunolol Action Pathway (SMP00666); Lidocaine (Antiarrhythmic) Action Pathway (SMP00328); Lisinopril Action Pathway (SMP00150); Losartan Action Pathway (SMP00162); Metipranolol Action Pathway (SMP00667); Metoprolol Action Pathway (SMP00302); Mexiletine Action Pathway (SMP00329); Moexipril Action Pathway (SMP00151); Muscle/Heart Contraction (SMP00588); Nadolol Action Pathway (SMP00303); Nebivolol Action Pathway (SMP00366); Nifedipine Action Pathway (SMP00379); Nimodipine Action Pathway (SMP00380); Nisoldipine Action Pathway (SMP00381); Nitrendipine Action Pathway (SMP00382); Olmesartan Action Pathway (SMP00163); Oxprenolol Action Pathway (SMP00304); Penbutolol Action Pathway (SMP00305); Perindopril Action Pathway (SMP00152); Phenytoin (Antiarrhythmic) Action Pathway (SMP00327); Pindolol Action Pathway (SMP00306); Practolol Action Pathway (SMP00669); Procainamide (Antiarrhythmic) Action Pathway (SMP00324); Propranolol Action Pathway (SMP00307); Quinapril Action Pathway (SMP00153); Quinidine Action Pathway (SMP00323); Ramipril Action Pathway (SMP00154); Rescinnamine Action Pathway (SMP00155); Sotalol Action Pathway (SMP00660); Spirapril Action Pathway (SMP00156); Telmisartan Action Pathway (SMP00164); Temocapril Action Pathway (SMP00733); Timolol Action Pathway (SMP00659); Tocainide Action Pathway (SMP00330); Trandolapril Action Pathway (SMP00157); Valsartan Action Pathway (SMP00165); Verapamil Action Pathway (SMP00375)

## Associated metabolites
Calcium; Aldosterone (PMID 18326554); Bradykinin; Angiotensin II; 4-Hydroxyvalsartan (PMID 11752352, 15579516, 8242249, 12460705, 8577935, 12023686); Olmesartan (PMID 11752352, 11451212, 16775509, 12076183, 16220064, 17163232); E-3179 (PMID 11752352, 15026875, 15991937, 12710529, 12719755, 15573751); O-Deethylated candesartan (PMID 11752352, 9892163, 10826401, 10968199, 16901636, 12504781, 10805052, 16601569, 19563275, 17588300, 19436650); Eprosartan (PMID 11752352, 12927226, 10856732, 12540520, 9602957, 12782193, 12184062, 12766389, 12517247, 18093407, 11320369); Telmisartan (PMID 11752352, 10067800, 11444497, 11408526, 9259062, 15498586, 11558835, 9878991, 20448797, 19147680, 16938288, 18580862, 15617852, 17691961); SR 49498 (PMID 11752352, 17408613, 15030294, 11486244, 14716205, 7843749, 10069682, 10075381, 10082498, 10373224, 10822210, 18627212, 15101793); Forasartan (PMID 11569611, 8981065, 9156352, 11752352); Saprisartan (PMID 10579749, 11752352); Tasosartan (PMID 12113820, 11683476, 11046101, 11752352)

## Gene Ontology
Component: cell part; integral to membrane; intrinsic to membrane; membrane part
Function: peptide receptor activity, g-protein coupled; angiotensin type ii receptor activity; angiotensin receptor activity; peptide receptor activity; molecular transducer activity; signal transducer activity; receptor activity
Process: g-protein coupled receptor protein signaling pathway; cell surface receptor linked signaling pathway; signaling pathway; signaling

## References
PMID 16116425, PMID 1378723, PMID 1543512, PMID 1567413, PMID 1550596, PMID 1508224, PMID 8135787, PMID 7792812, PMID 15809376

Protein: Type-1 angiotensin II receptor (gene AGTR1, UniProt P30556, HMDBP02164, locus 3q24); also called AT1, AT1AR, AT1BR, Angiotensin II type-1 receptor